ogt.2 (ZFIN:ZDB-GENE-051128-1)
Organism: Danio rerio
Type: Gene Ontology causal activity model

Annotated activities:
- ogt.2 has protein N-acetylglucosaminyltransferase activity [mutant phenotype: PMID 19383152]